A KEGG ortholog group

Reactions catalysed:
Urdamycinone F + 2 dTDP-beta-L-rhodinose + dTDP-D-olivose <=> Urdamycin F + 3 dTDP (R06664)
Aquayamycin + dTDP-beta-L-rhodinose <=> 100-2 + dTDP (R06666)

Pathways:
Biosynthesis of type II polyketide products (map01057)
Biosynthesis of secondary metabolites (map01110)

This ortholog is glycosyltransferase.
KEGG ortholog K15937
Symbol: urdGT1a

Cross-references:
CAZy: GT1

References:
Trefzer A et al. Function of glycosyltransferase genes involved in urdamycin A biosynthesis. Chem Biol 7:133-42 (2000) doi:10.1016/S1074-5521(00)00079-X
